Organism: Prochlorococcus marinus (strain MIT 9303)

Sub-pathway: GMP from XMP (L-Gln route)
Step 1 of 1: GMP synthase [glutamine-hydrolyzing], gene guaA (P9303_00451), UniProt A2C5P2, EC 6.3.5.2
  XMP + L-glutamine + ATP + H2O = GMP + L-glutamate + AMP + diphosphate + 2 H(+) [RHEA:11680]
  Evidence for the pathway: by sequence model

Pathway: GMP biosynthesis (purine metabolism) in Prochlorococcus marinus (strain MIT 9303).
